EC 1.7.3.5: 3-aci-nitropropanoate oxidase (BRENDA)
Synonyms: propionate-3-nitronate oxidase

Protein:
- Penicillium atrovenetum [Porter 1987]

Reaction and mechanism:
- 3-aci-nitropropanoate + O2 + H2O = 3-oxopropanoate + nitrite + H2O2 (primary products of the enzymatic reaction probably is the nitropropanoate free radical and superoxide); Penicillium atrovenetum [Porter 1987]

Substrates and products:
- neither cytochrome c nor K3Fe(CN)6 serve as oxidants, other substrates tested are oxidized less than 2% the rate of 3-nitropropanoate; Penicillium atrovenetum [Porter 1987]
- 3-aci-nitropropanoate + O2 -> 3-oxopropanoate + nitrite + H2O2; Penicillium atrovenetum [Porter 1987]
- butyrate-4-nitronate + O2 -> succinate + nitrite + H2O2; Penicillium atrovenetum [Porter 1987]

Cofactors:
- FMN (flavoprotein); Penicillium atrovenetum [Porter 1987]

Activators (+):
- propane-2-nitronate (increases the enzyme activity over 40fold when added to a reaction mixture that contains propionate-3-nitronate, the stimulation can be partially inhibited by superoxide dismutase); Penicillium atrovenetum [Porter 1987]

kcat:
- 350 s-1 for 3-aci-Nitropropanoate; Penicillium atrovenetum [Porter 1987]

Specific activity:
- 160 µmol/min/mg (butyrate-4-nitronate as substrate); Penicillium atrovenetum [Porter 1987]
- 274 µmol/min/mg (propionate-3-nitronate as substrate); Penicillium atrovenetum [Porter 1987]

Localisation:
- soluble; Penicillium atrovenetum [Porter 1987]

Source tissue:
- mycelium; Penicillium atrovenetum [Porter 1987]

Subunits:
- dimer (2 * 38000, SDS-PAGE in presence of mercaptoethanol); Penicillium atrovenetum [Porter 1987]

Molecular weight:
- 38000 Da (2 * 38000, SDS-PAGE in presence of mercaptoethanol); Penicillium atrovenetum [Porter 1987]
- 73000 Da (gel filtration); Penicillium atrovenetum [Porter 1987]

pH optimum:
- 8.1 (assay at); Penicillium atrovenetum [Porter 1987]

Temperature optimum:
- 25 °C (assay at); Penicillium atrovenetum [Porter 1987]

Purification:
- homogeneity; Penicillium atrovenetum [Porter 1987]

References:
[Porter 1987] Porter, D.J.T.; Bright, H.J. Propionate-3-nitronate oxidase from Penicillium atrovenetum is a flavoprotein which initiates the autoxidation of its substrate by O2 (1987), J. Biol. Chem., 262, 14428-14434.